Reaction: tetrachloro-cis,cis-muconic acid (MNXM12995) = H(+) (MNXM1) + 2,3,5-Trichlorodienelactone (MNXM734534) + chloride (MNXM735978)
Mass and charge balanced.

The same reaction in each source database:
- KEGG: Tetrachloro-cis,cis-muconate <=> 2,3,5-Trichlorodienelactone + Hydrochloric acid
- ModelSEED: Tetrachloro-cis,cis-muconate = Cl- + 2,3,5-Trichlorodienelactone

Names: 2,3,5-trichlorodienelactone lyase (decyclizing); R09135; chloromuconate cycloisomerase
EC numbers: 5.5.1.7 (chloromuconate cycloisomerase)
Source identifiers: KEGG R09135, ModelSEED rxn15997
MetaNetX MNXR112572
